MAD1-mSin3A-HDAC2 complex

Organism: Homo sapiens

Subunits
Histone deacetylase 2 (HDAC2, UniProt Q92769), EC 3.5.1.98. Forms transcriptional repressor complexes by associating with MAD, SIN3, YY1 and N-COR. Interacts in the late S-phase of DNA-replication with DNMT1 in the other transcriptional repressor complex composed of DNMT1, DMAP1, PCNA, CAF1. Deacetylates TSHZ3 and regulates its transcriptional repressor activity
Max dimerization protein 1 (MXD1, UniProt Q05195). Transcriptional repressor. MAD binds with MAX to form a sequence-specific DNA-binding protein complex which recognizes the core sequence 5'-CAC[GA]TG-3'. MAD thus antagonizes MYC transcriptional activity by competing for MAX.
Paired amphipathic helix protein Sin3a (SIN3A, UniProt Q96ST3). Acts as a transcriptional repressor. Corepressor for REST. Interacts with MXI1 to repress MYC responsive genes and antagonize MYC oncogenic activities. Also interacts with MXD1-MAX heterodimers to repress transcription by tethering SIN3A to DNA. Acts cooperatively with OGT to repress transcription in parallel with histone deacetylation. Involved in he control of the circadian rhythms. Required for the transcriptional repression of circadian target genes, such as PER1, mediated by the large PER complex through histone deacetylation.